Automatic matches of the figure's words to Homo sapiens gene names (unchecked): TNF, TNFRSF1B, CD3E, CD3D, CD3G, CD247, TRA, TRB, TRD, TRG, TNR, TNN, TNC, TNXB, CD28

Caption: Interfering with TNFα-TNFR2 signaling pathway via blocking the ligand. This schematic depicts our primary hypothesis based on the direct involvement of TNFα-TNFR2 axis in immunomodulatory functions observed by NSCs. In order to validate this hypothesis, we should hamper this signaling pathway firstly, a) by using T cells harvested from TNFα KO mice that are incapable of TNFα production. In this setting TNFR2 (receptor) is expressed by NSCs but no TNFα (ligand) will be produced by T cells. b) Secondly, by using anti-TNFα monoclonal anti-body to neutralize the membrane and secreted form of TNFα. Then, after creating these two co-culture conditions, one should assess if NSCs are still able to exert their immunosuppressive function on T cells. TCR, T cell receptor; mTNFα, membrane form of TNFα
Paper: TNFα-TNFR2 signaling pathway in control of the neural stem/progenitor cell immunosuppressive effect: Different experimental approaches to assess this hypothetical mechanism behind their immunological function. Sara Shamdani, et al. Stem Cell Res Ther. 2020;11:307. PMC7374874, F2
Pathway figure: Interfering with TNFAlpha-TNFR2 signaling pathway via blocking the ligand
